Text mining of the figure suggests these Homo sapiens genes: JAK2, JAK1, STAT1, STAT3, IRF1, SOCS1

Caption: (A) Based on our findings, TL-1 cells have a decreased expression of IFNGR1 and IFNGR2, rendering the cells unresponsive to IFN-γ-induced signaling. This allows uncontrolled production of IL-2 induced IFN-γ production due to lack of induction of negative feedback regulators. (B) However, TL-1 cells are responsive to IL-2 leading to activation of STAT1, STAT3, and STAT5. STAT1 activation positively correlates with STAT3 while the activation of these proteins is enhanced upon knockdown of STAT5b. STAT5b and STAT3 promote transcription of IFN-γ and IL-10, respectively.
Paper: Dysregulation of the IFN-γ-STAT1 signaling pathway in a cell line model of large granular lymphocyte leukemia. Paige M. Kulling, et al. PLoS One. 2018;13(2):e0193429. PMC5825082, F7
Pathway figure: Dysregulation of the IFN-Gamma-STAT1 signaling pathway in a cell line model of large granular lymphocyte leukemia
